MNXR113053: dimethylallyl-diphosphate:L-tryptophan 7-dimethylallyltransferase

Reaction: diphosphate (MNXM11) + 7-(3-methylbut-2-enyl)-L-tryptophan (MNXM5025) = dimethylallyl diphosphate (MNXM132) + L-tryptophan (MNXM741553)
Mass and charge balanced.
EC numbers: 2.5.1.80 (7-dimethylallyltryptophan synthase)

The same reaction in each source database:
- KEGG R09638 (dimethylallyl-diphosphate:L-tryptophan 7-dimethylallyltransferase): Dimethylallyl diphosphate + L-Tryptophan <=> Diphosphate + 7-(3-Methylbut-2-enyl)-L-tryptophan
- MetaCyc RXN-11191: prenyl diphosphate + L-tryptophan => diphosphate + 7-(3-methylbut-2-enyl)-L-tryptophan
- Rhea 30563: dimethylallyl diphosphate + L-tryptophan = 7-(3-methylbut-2-enyl)-L-tryptophan + diphosphate
- ModelSEED rxn16482 (dimethylallyl-diphosphate:L-tryptophan 7-dimethylallyltransferase; 7-DMATS; 7-dimethylallyltryptophan synthase; R09638): L-Tryptophan + DMAPP = PPi + H+ + 7-(3-Methylbut-2-enyl)-L-tryptophan
